# zinc finger and BTB domain-containing protein 37
KEGG ortholog K10509
Symbol: ZBTB37

[Functional classification]
  KEGG Orthology (KO) > Brite Hierarchies > Protein families: genetic information processing > Transcription factors
  KEGG Orthology (KO) > Brite Hierarchies > Protein families: genetic information processing > Ubiquitin system
  Transcription factors > Eukaryotic type > Zinc finger > Cys2His2 BTB-ZF factors
  Ubiquitin system > Ubiquitin ligases (E3) > Multi subunit type E3 > Cul3 complex > Adoptor and target recognizing subunit (BTB)

[Genes in model organisms]
  Homo sapiens (human): ZBTB37
  Mus musculus (house mouse): Zbtb37
  Rattus norvegicus (rat): Zbtb37
  Danio rerio (zebrafish): zbtb37

[References]
  Trynka G et al. Coeliac disease-associated risk variants in TNFAIP3 and REL implicate altered NF-kappaB signalling. Gut 58:1078-83 (2009) doi:10.1136/gut.2008.169052
